Reaction: H2O + AMP <-> NH3 + IMP (SABIO-RK)

Arabidopsis thaliana: AMP deaminase (EC 3.5.4.6), AMPD (O80452). Source: Membrane association, mechanism of action, and structure of Arabidopsis embryonic factor 1 (FAC1) (PMID 16543243).
  AMP + H2O => NH3 + IMP; tissue protoplast
  H2O + AMP => NH3 + IMP; tissue protoplast
  AMP + H2O => IMP + NH3; tissue protoplast; activated by ATP
  H2O + AMP => IMP + NH3; tissue protoplast; activated by ATP
  values for mutant deltaL31M, pH 7.0: Km(AMP) 0.0067 M, Km(AMP) 0.00026 M
  values for mutant deltaI139M, pH 7.0: Km(AMP) 0.012 M, Km(AMP) 0.00015 M
Dictyostelium discoideum: AMP deaminase (EC 3.5.4.6), amdA (Q54DD0). Source: Purification and characterization of developmentally regulated AMP deaminase from Dictyostelium discoideum (PMID 1916064).
  AMP + H2O => IMP + NH3; rate law Michaelis-Menten; pH 6.5, 22 °C; concentration(AMP) 0 to 0.018 M, Vmax 1.667e-05 mol s^-1 g^-1, Km(AMP) 0.0016 M
  AMP + H2O => NH3 + IMP; activated by ATP; rate law Activation; pH 6.5, 22 °C; concentration(AMP) 0 to 0.018 M, Km(AMP) 0.000151 M, concentration(ATP) 0.00019 M, Vmax 1.667e-05 mol s^-1 g^-1
Homo sapiens: AMP deaminase (EC 3.5.4.6).
  AMP + H2O => NH3 + IMP; rate law Michaelis-Menten; recombinant; pH 7, 37 °C; concentration(ATP) 0.002 M, Km(AMP) 0.0006 ± 0.0001 M
Homo sapiens: AMP deaminase (EC 3.5.4.6), AMPD1 (P23109). Source: Novel aspects of tetramer assembly and N-terminal domain structure and function are revealed by recombinant expression of human AMP deaminase isoforms (PMID 9857047).
  AMP + H2O => NH3 + IMP; rate law Michaelis-Menten; recombinant; pH 6.5, 37 °C; Km(AMP) 0.0047 ± 0.0021 M
  AMP + H2O => NH3 + IMP; activated by ATP; rate law Michaelis-Menten; recombinant; pH 6.5, 37 °C; Km(AMP) 0.0013 ± 0.0002 M, concentration(ATP) 0.002 M
  H2O + AMP => NH3 + IMP
  H2O + AMP => IMP + NH3; activated by ATP
  AMP + H2O => NH3 + IMP; rate law Michaelis-Menten; recombinant; pH 6.7, 37 °C; Km(AMP) 0.0016 M
  H2O + AMP => IMP + NH3; activated by ATP; rate law Michaelis-Menten; recombinant; pH 6.7, 37 °C; concentration(ATP) 0.002 M, Km(AMP) 0.0012 M
Homo sapiens: AMP deaminase (EC 3.5.4.6), AMPD3 (Q01432). Source: Novel aspects of tetramer assembly and N-terminal domain structure and function are revealed by recombinant expression of human AMP deaminase isoforms (PMID 9857047).
  AMP + H2O => NH3 + IMP; rate law Michaelis-Menten; recombinant; pH 7, 37 °C; Km(AMP) 0.0037 ± 0.0007 M
  H2O + AMP => NH3 + IMP
  H2O + AMP => NH3 + IMP; activated by ATP
Homo sapiens: AMP deaminase (EC 3.5.4.6), AMPD3 (Q01432), AMPD1 (P23109), AMPD3 (Q01432). Source: Novel aspects of tetramer assembly and N-terminal domain structure and function are revealed by recombinant expression of human AMP deaminase isoforms (PMID 9857047).
  AMP + H2O => NH3 + IMP; rate law Michaelis-Menten; recombinant; pH 6.7, 37 °C; Km(AMP) 0.0008 M
  H2O + AMP => IMP + NH3; activated by ATP; rate law Michaelis-Menten; recombinant; pH 6.7, 37 °C; concentration(ATP) 0.002 M, Km(AMP) 0.0003 M
  AMP + H2O => NH3 + IMP; rate law Michaelis-Menten; recombinant; pH 6.7, 37 °C; Km(AMP) 0.0009 ± 0.0006 M
  H2O + AMP => IMP + NH3; activated by ATP; rate law Michaelis-Menten; recombinant; pH 6.7, 37 °C; Km(AMP) 0.0012 ± 0.0011 M, concentration(ATP) 0.002 M
  AMP + H2O => IMP + NH3; rate law Michaelis-Menten; recombinant; pH 6.7, 37 °C; Km(AMP) 0.0012 ± 0.0006 M
  AMP + H2O => NH3 + IMP; activated by ATP; rate law Michaelis-Menten; recombinant; pH 6.7, 37 °C; Km(AMP) 0.001 ± 0.0005 M, concentration(ATP) 0.002 M
Homo sapiens: AMP deaminase (EC 3.5.4.6), AMPD2 (Q01433). Source: AMP-deaminase from normal and cirrhotic human liver: a comparative study (PMID 15532716).
  H2O + AMP => NH3 + IMP; tissue liver; rate law Hill Cooperativity; pH 7, 30 °C; concentration(unknown compound) 0.01 mg/ml, S_half(AMP) 0.0082 ± 0.0008 M, concentration(AMP) 0.0004 to 0.0512 M, Hill coefficient(AMP) 1.9, Vmax 0.000125 ± 1.333e-05 mol s^-1 g^-1
  H2O + AMP => IMP + NH3; tissue liver; rate law Hill Cooperativity; pH 7, 30 °C; S_half(AMP) 0.0139 ± 0.0012 M, Hill coefficient(AMP) 1.8, concentration(unknown compound) 0.01 mg/ml, Vmax 6.333e-05 ± 2e-05 mol s^-1 g^-1, concentration(AMP) 0.0004 to 0.0512 M
  H2O + AMP => IMP + NH3; tissue liver; activated by ATP; rate law Hill Cooperativity; pH 7, 30 °C; concentration(AMP) 0.0004 to 0.0512 M, Vmax 0.0001275 ± 1.333e-05 mol s^-1 g^-1, Hill coefficient(AMP) 1.1, concentration(unknown compound) 0.01 mg/ml, S_half(AMP) 0.002 ± 0.0001 M, concentration(ATP) 0.001 M
  AMP + H2O => NH3 + IMP; tissue liver; activated by ATP; rate law Hill Cooperativity; pH 7, 30 °C; Vmax 8.933e-05 ± 2.817e-05 mol s^-1 g^-1, concentration(AMP) 0.0004 to 0.0512 M, Hill coefficient(AMP) 0.9, concentration(ATP) 0.001 M, concentration(unknown compound) 0.01 mg/ml, S_half(AMP) 0.0044 ± 0.0003 M
  AMP + H2O => NH3 + IMP; tissue liver; activated by ADP; rate law Hill Cooperativity; pH 7, 30 °C; Vmax 0.0001313 ± 1.4e-05 mol s^-1 g^-1, concentration(AMP) 0.0004 to 0.0512 M, concentration(unknown compound) 0.01 mg/ml, concentration(ADP) 0.001 M, S_half(AMP) 0.0039 ± 0.0002 M, Hill coefficient(AMP) 1.3
  H2O + AMP => NH3 + IMP; tissue liver; activated by ADP; rate law Hill Cooperativity; pH 7, 30 °C; Hill coefficient(AMP) 1, concentration(AMP) 0.0004 to 0.0512 M, concentration(unknown compound) 0.01 mg/ml, S_half(AMP) 0.0097 ± 0.0005 M, Vmax 8.867e-05 ± 2.8e-05 mol s^-1 g^-1, concentration(ADP) 0.001 M
  H2O + AMP => IMP + NH3; tissue liver; inhibited by GTP; rate law Hill Cooperativity; pH 7, 30 °C; Hill coefficient(AMP) 1.9, Vmax 0.0001213 ± 1.333e-05 mol s^-1 g^-1, concentration(GTP) 0.001 M, concentration(unknown compound) 0.01 mg/ml, concentration(AMP) 0.0004 to 0.0512 M, S_half(AMP) 0.0147 ± 0.0014 M
  H2O + AMP => NH3 + IMP; tissue liver; inhibited by GTP; rate law Hill Cooperativity; pH 7, 30 °C; concentration(unknown compound) 0.01 mg/ml, concentration(GTP) 0.001 M, Vmax 5.133e-05 ± 1.617e-05 mol s^-1 g^-1, S_half(AMP) 0.02 ± 0.0018 M, concentration(AMP) 0.0004 to 0.0512 M, Hill coefficient(AMP) 2.5
  AMP + H2O => NH3 + IMP; tissue liver; inhibited by Phosphate; rate law Hill Cooperativity; pH 7, 30 °C; Hill coefficient(AMP) 2, concentration(unknown compound) 0.01 mg/ml, concentration(AMP) 0.0004 to 0.0512 M, S_half(AMP) 0.0159 ± 0.0014 M, concentration(Phosphate) 0.0025 M, Vmax 0.0001263 ± 1.333e-05 mol s^-1 g^-1
  AMP + H2O => IMP + NH3; tissue liver; inhibited by Phosphate; rate law Hill Cooperativity; pH 7, 30 °C; concentration(AMP) 0.0004 to 0.0512 M, concentration(Phosphate) 0.0025 M, concentration(unknown compound) 0.01 mg/ml, Hill coefficient(AMP) 1.6, Vmax 7.917e-05 ± 2.5e-05 mol s^-1 g^-1, S_half(AMP) 0.0192 ± 0.0019 M
Homo sapiens: AMP deaminase (EC 3.5.4.6), AMPD2 (Q01433). Source: Mechanism of deoxyadenosine-induced catabolism of adenine ribonucleotides in adenosine deaminase-inhibited human T lymphoblastoid cells (PMID 6283540).
  H2O + AMP => NH3 + IMP; tissue CEM cell; activated by ATP; pH 7, 37 °C; concentration(AMP) 0 to 0.001 M, Km(AMP) 0.0004 M, concentration(ATP) 0.001 M
  AMP + H2O => IMP + NH3; tissue CEM cell; activated by dATP; pH 7, 37 °C; concentration(dATP) 0.001 M, Km(AMP) 0.0004 M, concentration(AMP) 0 to 0.001 M
Pisum sativum: AMP deaminase (EC 3.5.4.6). Source: Adenylic deaminase of pea seeds (PMID 13778717).
  H2O + AMP => IMP + NH3; tissue seed; activated by Li2SO4; rate law Michaelis-Menten; pH 6.2, 30 °C; concentration(Li2SO4) 0.4 M, concentration(AMP) 0 to 0.004 M, concentration(unknown compound) 1.68 mg/ml, Km(AMP) 0.013 M